EC 2.7.7.48: RNA-directed RNA polymerase (BRENDA) (part 2 of 17)
Reaction: nucleoside triphosphate + RNAn = diphosphate + RNAn+1
Inhibitors (-) in Hepacivirus C: N-[[2,3-bis(4-methylphenyl)quinoxalin-6-yl]carbonyl]-6-hydroxy-L-tryptophan [Rong 2007]; N-[[2,3-bis(4-methylphenyl)quinoxalin-6-yl]carbonyl]-L-tryptophan [Rong 2007]; N-[[2-cyclohexyl-3-(4-fluorophenyl)quinoxalin-6-yl]carbonyl]-5-hydroxy-L-tryptophan [Rong 2007]; N-[[2-cyclohexyl-3-(4-fluorophenyl)quinoxalin-6-yl]carbonyl]-L-tryptophan [Rong 2007]; N-[[3-cyclohexyl-2-(4-fluorophenyl)quinoxalin-6-yl]carbonyl]-5-hydroxy-L-tryptophan [Rong 2007]; N-[[3-cyclohexyl-2-(4-fluorophenyl)quinoxalin-6-yl]carbonyl]-L-tryptophan [Rong 2007]; (1R)-6-bromo-N-[(1S)-1-phenylethyl]-2,3,4,9-tetrahydro-1H-carbazol-1-amine [Koch 2007]; (1S)-1-(4-aminofuro[3,2-d]pyrimidin-7-yl)-1,4-anhydro-2-C-methyl-D-ribitol [Koch 2007]; (1S)-1-(4-aminothieno[3,2-d]pyrimidin-7-yl)-1,4-anhydro-2-C-methyl-D-ribitol [Koch 2007]; (2E)-3-(4-[[(1-[[(1-cyclohexyl-2-furan-3-yl-1H-benzimidazol-5-yl)carbonyl]amino]cyclobutyl)carbonyl]amino]phenyl)prop-2-enoic acid [Koch 2007]; (2R,3S,4R,5R)-5-(4-amino-2-oxopyrimidin-1(2H)-yl)-2-azido-2-[[(2-methylpropanoyl)oxy]methyl]tetrahydrofuran-3,4-diyl bis(2-methylpropanoate) [Koch 2007]; (2S)-(((5Z)-5-[(5-ethyl-2-furyl)methylene]-4-oxo-4,5-dihydro-1,3-thiazol-2-yl)amino)(4-fluorophenyl)acetic acid [Koch 2007]; (2S)-1-[(2-amino-4-chloro-5-methylphenyl)sulfonyl]pyrrolidine-2-carboxylic acid [Koch 2007]; (2S)-1-[(3,4,5-trichloro-2-hydroxyphenyl)sulfonyl]pyrrolidine-2-carboxylic acid [Koch 2007]; (2S)-1-[(3,5-dichloro-2-hydroxyphenyl)sulfonyl]pyrrolidine-2-carboxylic acid [Koch 2007]; (2S)-2-[(2,4-dichlorobenzoyl)(3-nitrobenzyl)amino]-3-phenylpropanoic acid [Koch 2007]; (2S,4S,5R)-2-(2-methylpropyl)-5-thiophen-2-yl-1-[[4-(trifluoromethyl)phenyl]carbonyl]pyrrolidine-2,4-dicarboxylic acid [Koch 2007, Slater 2007]; (2S,5R)-1-[(4-tert-butylphenyl)carbonyl]-2-(2-methylpropyl)-5-(1,3-thiazol-2-yl)-2,5-dihydro-1H-pyrrole-2,4-dicarboxylic acid [Koch 2007]; (2Z)-2-(benzoylamino)-3-(5-phenyl-2-furyl)acrylic acid [Koch 2007]; (2Z)-2-(benzoylamino)-3-[4-(2-bromophenoxy)phenyl]acrylic acid [Koch 2007]; (4S,5R)-1-[(4-tert-butyl-3-methoxyphenyl)carbonyl]-4-methoxy-2-(2-methylpropyl)-5-(1,3-thiazol-2-yl)-L-proline [Koch 2007]; (5-cyano-6-fluoro-8-methyl-1-propyl-3,4-dihydro-1H-[1]benzothieno[2,3-c]pyran-1-yl)acetic acid [Koch 2007]; (5S)-5-tert-butyl-3-(1,1-dioxido-4H-1,2,4-benzothiadiazin-3-yl)-4-hydroxy-1-(3-methylbutyl)-1,5-dihydro-2H-pyrrol-2-one [Koch 2007]; (6R,7R,8S,9R)-4-bromo-7,8-dihydroxy-7,8,9,10-tetrahydro-5H,6H-6,9-epoxy-1,2,5a,10a-tetraazacycloocta[1,2,3-cd]inden-5-one [Koch 2007]
Inhibitors (-) in Hepacivirus C: ([[(2R,3S,4R,5R)-5-(6-amino-9H-purin-9-yl)-3,4-dihydroxytetrahydrofuran-2-yl]oxy]methyl)phosphonic acid [Koch 2007]; 1-(2-cyclopropylethyl)-3-(1,1-dioxido-4H-1,2,4-benzothiadiazin-3-yl)-6-fluoro-4-hydroxyquinolin-2(1H)-one [Koch 2007]; 1-(cyclobutylamino)-3-(1,1-dioxido-4H-1,2,4-benzothiadiazin-3-yl)-4-hydroxyquinolin-2(1H)-one [Koch 2007]; 1-cyclohexyl-2-(3-furyl)-1H-benzimidazole-5-carboxylic acid [Koch 2007]; 1-cyclohexyl-2-(4-[[4-(dimethylcarbamoyl)phenyl](phenyl)methoxy]-2-fluorophenyl)-1H-benzimidazole-5-carboxylic acid [Koch 2007]; 1-cyclohexyl-2-furan-3-yl-N-[(1S)-2-(5-hydroxy-1H-indol-3-yl)-1-(1,3-thiazol-4-yl)ethyl]-1H-benzimidazole-5-carboxamide [Koch 2007]; 1-cyclohexyl-2-phenyl-1H-benzimidazole-5-carboxylic acid [Koch 2007]; 1-cyclohexyl-2-phenyl-1H-indole-5-carboxylic acid [Koch 2007]; 1-cyclohexyl-N-[2-(3,4-dimethoxyphenyl)ethyl]-2-pyridin-2-yl-1H-benzimidazole-5-carboxamide [Koch 2007]; 1-[(4-tert-butyl-3-methoxyphenyl)carbonyl]-4-[(2-chlorophenyl)carbamoyl]-2-(1,3-thiazol-4-ylmethyl)piperazine-2-carboxylic acid [Koch 2007]; 12-cyclohexylindolo[1,2-c][1,3]benzoxazine-9-carboxylic acid (dihedral angle between the C2-aryl group and the indole ring is 24°) [Koch 2007]; 13-cyclohexyl-5-(2-piperidin-1-ylethyl)-6,7-dihydro-5H-indolo[1,2-d][1,4]benzodiazepine-10-carboxylic acid [Koch 2007]; 13-cyclohexyl-6,7-dihydro-5H-indolo[1,2-d][1,4]benzodiazepine-10-carboxylic acid (dihedral angle between the C2-aryl group and the indole ring is 46°) [Koch 2007]; 13-cyclohexyl-6,7-dihydro-5H-indolo[2,1-a][2]benzazepine-10-carboxylic acid (dihedral angle between the C2-aryl group and the indole ring is 53°) [Koch 2007]; 13-cyclohexyl-6,7-dihydroindolo[1,2-d][1,4]benzothiazepine-10-carboxylate (dihedral angle between the C2-aryl group and the indole ring is 56°) [Koch 2007]; 13-cyclohexyl-6,7-dihydroindolo[1,2-d][1,4]benzoxazepine-10-carboxylic acid (dihedral angle between the C2-aryl group and the indole ring is 43°) [Koch 2007]; 14-cyclohexyl-7,8-dihydro-6H-indolo[1,2-e][1,5]benzoxazocine-11-carboxylate (dihedral angle between the C2-aryl group and the indole ring is 61°) [Koch 2007]; 2'-C-methyl-3'-O-L-valylcytidine [Koch 2007]; 2'-C-methyladenosine [Koch 2007]; 2'-C-methylcytidine [Koch 2007, Ali 2008]; 2'-C-methylguanosine [Koch 2007]; 2'-deoxy-2'-fluoro-2'-methylcytidine [Koch 2007]; 2'-deoxy-2'-fluorocytidine [Koch 2007]; 2'-O-methylcytidine [Koch 2007]; 2-(2-C-methyl-b-D-ribofuranosyl)-2,6-dihydro-7H-2,3,5,6-tetraazabenzo[cd]azulen-7-one [Koch 2007]
Inhibitors (-) in Hepacivirus C: 2-(3-[[(2-chlorobenzyl)carbamoyl]amino]thiophen-2-yl)-5,6-dihydroxypyrimidine-4-carboxylic acid [Koch 2007]; 2-(4-benzylphenyl)-3-cyclohexyl-1-methyl-1H-indole-6-carboxylic acid [Koch 2007]; 2-(4-chlorophenyl)-3-cyclohexyl-1-[2-[4-(diethylamino)piperidin-1-yl]-2-oxoethyl]-1H-indole-6-carboxylic acid [Koch 2007]; 2-(4-[[4'-chloro-4-(2-oxopyrrolidin-1-yl)biphenyl-2-yl]methoxy]-2-fluorophenyl)-1-cyclohexyl-1H-benzimidazole-5-carboxylic acid [Koch 2007]; 2-([3-[1-(2-cyclopropylethyl)-6-fluoro-4-hydroxy-2-oxo-1,2-dihydroquinolin-3-yl]-1,1-dioxido-4H-1,2,4-benzothiadiazin-7-yl]oxy)acetamide [Koch 2007]; 2-([3-[4-hydroxy-1-(3-methylbutyl)-2-oxo-1,2-dihydro-1,8-naphthyridin-3-yl]-1,1-dioxido-4H-1,2,4-benzothiadiazin-7-yl]oxy)acetamide [Koch 2007]; 2-amino-7-(2-C-methyl-beta-D-ribofuranosyl)-3,7-dihydro-4H-pyrrolo[2,3-d]pyrimidin-4-one [Koch 2007]; 2-[4-(2-[(2R)-2-cyclopentyl-4-hydroxy-5-[(6-methyl[1,2,4]triazolo[1,5-a]pyrimidin-2-yl)methyl]-6-oxo-3,6-dihydro-2H-pyran-2-yl]ethyl)-2-fluorophenyl]-2-methylpropanenitrile [Koch 2007]; 2-[4-(benzyloxy)phenyl]-1-cyclopentyl-1H-benzimidazole-5-carboxamide [Koch 2007]; 2-[4-(benzyloxy)phenyl]-1-cyclopentyl-1H-benzimidazole-5-carboxylic acid [Koch 2007]; 2-[4-(benzyloxy)phenyl]-3-cyclohexyl-1-[2-(dimethylamino)-2-oxoethyl]-1H-indole-6-carboxylic acid [Koch 2007]; 2-[4-([4'-chloro-4-[(4-hydroxypiperidin-1-yl)carbonyl]biphenyl-2-yl]methoxy)-2-fluorophenyl]-1-cyclohexyl-1H-benzimidazole-5-carboxylic acid [Koch 2007]; 3'-deoxy-5'-O-([2-[(2,2-dimethyl-1-methylidenepropyl)sulfanyl]ethoxy][2-[(2,2-dimethylpropanoyl)sulfanyl]ethoxy]phosphoryl)cytidine [Koch 2007]; 3'-deoxycytidine [Koch 2007]; 3-(1,1-dioxido-4H-1,2,4-benzothiadiazin-3-yl)-4-hydroxy-1-(3-methylbutyl)quinolin-2(1H)-one [Koch 2007]; 3-(2-C-methyl-b-D-ribofuranosyl)pyrido[2,3-d]pyrimidine-2,7(3H,8H)-dione [Koch 2007]; 3-(benzyloxy)-13-cyclohexyl-6,7-dihydroindolo[1,2-d][1,4]benzoxazepine-10-carboxylic acid [Koch 2007]; 3-(isopropyl[(4-methylphenyl)sulfonyl]amino)-5-phenylthiophene-2-carboxylic acid [Koch 2007]; 3-([(2,4-dimethylphenyl)sulfonyl]amino)-5-phenylthiophene-2-carboxylic acid [Koch 2007]; 3-([(4-chloro-2,5-dimethylphenyl)sulfonyl]amino)-5-phenylthiophene-2-carboxamide [Koch 2007]; 3-cyclohexyl-1-(2-oxo-2-piperidin-1-ylethyl)-2-phenyl-1H-indole-6-carboxylic acid [Koch 2007]; 3-cyclohexyl-1-(2-[methyl[(1-methylpiperidin-3-yl)methyl]amino]-2-oxoethyl)-2-phenyl-1H-indole-6-carboxylic acid [Koch 2007]; 3-cyclohexyl-1-[2-(dimethylamino)-2-oxoethyl]-2-(4-methoxyphenyl)-1H-indole-6-carboxylic acid [Koch 2007]
Inhibitors (-) in Hepacivirus C: 3-cyclohexyl-1-[2-(dimethylamino)-2-oxoethyl]-2-phenyl-1H-indole-6-carboxylic acid [Koch 2007]; 3-cyclohexyl-1-[2-(dimethylamino)-2-oxoethyl]-2-phenyl-1H-pyrrolo[2,3-b]pyridine-6-carboxylic acid [Koch 2007]; 3-cyclohexyl-2-(3-furyl)-1-methyl-1H-indole-6-carboxylic acid [Koch 2007]; 3-cyclohexyl-2-(3-furyl)-1H-indole-6-carboxylic acid [Koch 2007]; 3-cyclohexyl-2-furan-3-yl-1-[2-oxo-2-(4-pyrrolidin-1-ylpiperidin-1-yl)ethyl]-1H-indole-6-carboxylic acid [Koch 2007]; 3-cyclohexyl-2-furan-3-yl-N-[(1S)-2-(5-hydroxy-1H-indol-3-yl)-1-(1,3-thiazol-4-yl)ethyl]-1-methyl-1H-indole-6-carboxamide [Koch 2007]; 3-cyclohexyl-2-phenyl-1H-indole-6-carboxylic acid [Koch 2007]; 3-cyclohexyl-2-phenyl-1H-pyrrolo[2,3-b]pyridine-6-carboxylic acid [Koch 2007]; 3-cyclohexyl-2-phenyl-1H-pyrrolo[3,2-b]pyridine-6-carboxylic acid [Koch 2007]; 3-cyclohexyl-2-phenyl-3H-thieno[2,3-d]imidazole-5-carboxylic acid [Koch 2007]; 3-cyclohexyl-2-phenylquinoline-6-carboxylic acid [Koch 2007]; 3-[(4-amino-2-tert-butyl-5-methylphenyl)sulfanyl]-6-cyclopentyl-4-hydroxy-6-[2-(4-hydroxyphenyl)ethyl]-5,6-dihydro-2H-pyran-2-one [Koch 2007]; 3-[[(trans-4-methylcyclohexyl)carbonyl](1-methylethyl)amino]-5-phenylthiophene-2-carboxylic acid [Koch 2007]; 3-[[(trans-4-methylcyclohexyl)carbonyl](1-methylpiperidin-4-yl)amino]-5-phenylthiophene-2-carboxylic acid [Koch 2007]; 4'-azido-D-arabinofuranosylcytosine [Koch 2007]; 4'-azidocytidine [Koch 2007, Ali 2008]; 4-(2-C-methyl-b-D-ribofuranosyl)-3-oxo-3,4-dihydropyrazine-2-carboxamide [Koch 2007]; 4-methyl-N-((5Z)-5-[(5-methyl-2-furyl)methylene]-4-oxo-4,5-dihydro-1,3-thiazol-2-yl)benzenesulfonamide [Koch 2007]; 5'-O-([2-[(2,2-dimethyl-1-methylidenepropyl)sulfanyl]ethoxy][2-[(2,2-dimethylpropanoyl)sulfanyl]ethoxy]phosphoryl)-2'-O-methylcytidine [Koch 2007]; 5,6-dihydroxy-2-(1,3-thiazol-5-yl)pyrimidine-4-carboxylic acid [Koch 2007]; 5,6-dihydroxy-2-(2-thienyl)pyrimidine-4-carboxylic acid [Koch 2007]; 5,6-dihydroxy-2-phenylpyrimidine-4-carboxylic acid [Koch 2007]; 5,6-dihydroxy-2-[4-(([(1-naphthylsulfonyl)amino]carbonyl)amino)-3-thienyl]pyrimidine-4-carboxylic acid [Koch 2007]; 5-(4-cyanophenyl)-3-([(2-methylphenyl)sulfonyl]amino)thiophene-2-carboxylic acid [Koch 2007]; 5-(carboxymethoxy)-N-[(1-cyclohexyl-2-furan-3-yl-1H-benzimidazol-5-yl)carbonyl]-L-tryptophan [Koch 2007]; 5-([3,5-bis(trifluoromethyl)phenyl]amino)-3-hydroxyisothiazole-4-carbonitrile [Koch 2007]; 5-cyclopropyl-2-(4-fluorophenyl)-6-[(2-hydroxyethyl)(methylsulfonyl)amino]-N-methyl-1-benzofuran-3-carboxamide [Koch 2007]
Inhibitors (-) in Hepacivirus C: 5-ethyl-1-(2-C-methyl-b-D-ribofuranosyl)-1,5-dihydro-1,4,5,6,8-pentaazaacenaphthylen-3-amine [Koch 2007]; 5-fluoro-7-(2-C-methyl-beta-D-ribofuranosyl)-7H-pyrrolo[2,3-d]pyrimidin-4-amine [Koch 2007]; 5-[(3,5-dichlorophenyl)amino]-3-hydroxyisothiazole-4-carbonitrile [Koch 2007]; 6-cyclohexyl-4-[2-(dimethylamino)-2-oxoethyl]-5-phenyl-4H-thieno[3,2-b]pyrrole-2-carboxylic acid [Koch 2007]; 6-cyclohexyl-5-phenyl-4H-thieno[3,2-b]pyrrole-2-carboxylic acid [Koch 2007]; 6-ethoxy-9-(2-C-methyl-b-D-ribofuranosyl)-9H-purine [Koch 2007]; 6-furan-3-yl-9-b-D-ribofuranosyl-9H-purine [Koch 2007]; 6-methoxy-9-(2-C-methyl-b-D-ribofuranosyl)-9H-purine [Koch 2007]; 6-[2-(3-chloro-4-methoxyphenyl)ethyl]-6-cyclopentyl-4-hydroxy-3-[(4-methyl-4H-1,2,4-triazol-3-yl)sulfanyl]-5,6-dihydro-2H-pyran-2-one [Koch 2007]; 6-[2-(methoxysulfinyl)hydrazino]-9-(2-C-methyl-b-D-ribofuranosyl)-9H-purine [Koch 2007]; 7-(2-C-methyl-b-D-ribofuranosyl)-5-nitro-7H-pyrrolo[2,3-d]pyrimidin-4-amine [Koch 2007]; 7-(2-C-methyl-beta-D-ribofuranosyl)-7H-pyrrolo[2,3-d]pyrimidin-4-amine [Koch 2007]; 9-(5,6-dideoxy-2-C-methyl-6-phosphono-b-D-ribo-hexofuranosyl)-9H-purin-6-amine [Koch 2007]; 9-(5,6-dideoxy-6-phosphono-b-D-ribo-hexofuranosyl)-9H-purin-6-amine [Koch 2007]; 9-(5-O-[bis[2-(acetylsulfanyl)ethoxy]phosphoryl]-2-C-methyl-b-D-ribofuranosyl)-6-ethoxy-9H-purine [Koch 2007]; A-782759 [Koch 2007]; A-837093 [Koch 2007]; N-[(13-cyclohexyl-6,7-dihydroindolo[1,2-d][1,4]benzoxazepin-10-yl)carbonyl]-2-methylalanine [Koch 2007]; N-[(1R)-6-chloro-2,3,4,9-tetrahydro-1H-carbazol-1-yl]pyridine-2-carboxamide [Koch 2007]; N-[(2,4-dichlorophenyl)carbonyl]-N-[3-(trifluoromethyl)benzyl]-L-phenylalanine [Koch 2007]; N-[(5Z)-5-((5-[2-chloro-5-(trifluoromethyl)phenyl]-2-furyl)methylene)-4-oxo-2-thioxo-1,3-thiazolidin-3-yl]benzenesulfonamide [Koch 2007]; N-[(5Z)-5-(3,4-dichlorobenzylidene)-4-oxo-2-thioxo-1,3-thiazolidin-3-yl]benzenesulfonamide [Koch 2007]; N-[(5Z)-5-(4-bromobenzylidene)-4-oxo-2-thioxo-1,3-thiazolidin-3-yl]benzenesulfonamide [Koch 2007]; N-[(Z)-2-[4-(2-bromophenoxy)phenyl]-1-[(2-hydroxyethyl)carbamoyl]ethenyl]benzamide [Koch 2007]; N-[3-[(5S)-5-tert-butyl-1-(3-chloro-4-fluorobenzyl)-4-hydroxy-2-oxo-2,5-dihydro-1H-pyrrol-3-yl]-1,1-dioxido-4H-1,2-benzothiazin-7-yl]methanesulfonamide [Koch 2007]; N-[3-[(5S)-5-tert-butyl-1-(4-fluorobenzyl)-4-hydroxy-2-oxo-2,5-dihydro-1H-pyrrol-3-yl]-1,1-dioxido-1,2-benzisothiazol-6-yl]methanesulfonamide [Koch 2007]; N-[3-[1-(cyclobutylamino)-4-hydroxy-2-oxo-1,2-dihydroquinolin-3-yl]-1,1-dioxido-4H-1,2,4-benzothiadiazin-7-yl]sulfamide [Koch 2007]
Inhibitors (-) in Hepacivirus C: N-[3-[4-hydroxy-1-(3-methylbutyl)-2-oxo-1,2-dihydro-1,8-naphthyridin-3-yl]-1,1-dioxido-4H-1,2,4-benzothiadiazin-7-yl]methanesulfonamide [Koch 2007, Donner 2008]; N2-[3-[4-hydroxy-1-(3-methylbutyl)-2-oxo-1,2-dihydro-1,8-naphthyridin-3-yl]-1,1-dioxido-4H-1,2,4-benzothiadiazin-7-yl]glycinamide [Koch 2007]; [(1R)-5-cyano-8-methyl-1-propyl-1,3,4,9-tetrahydropyrano[3,4-b]indol-1-yl]acetic acid [Koch 2007]; [(1R)-8-chloro-5-ethyl-1-propyl-1,3,4,9-tetrahydropyrano[3,4-b]indol-1-yl]acetic acid [Koch 2007]; [(1S)-5-cyano-8-methyl-1-(1-methylpropyl)-7-[2-(1H-pyrazol-1-yl)ethoxy]-1,3,4,9-tetrahydropyrano[3,4-b]indol-1-yl]acetic acid [Koch 2007]; 5-(4-bromophenylmethylene)-3-(benzenesulfonylamino)-4-oxo-2-thionothiazolidine (reversible and non-competitive with nucleotides. Inhibitor appear to form a reversible covalent bond with the NS5B cysteine 366) [Lee 2006]; 5-(4-chlorophenylmethylene)-3-(benzenesulfonylamino)-4-oxo-2-thionothiazolidine (reversible and non-competitive with nucleotides. Inhibitor appear to form a reversible covalent bond with the NS5B cysteine 366) [Lee 2006]; beta-D-2'-deoxy-2'-fluoro-2'-C-methylcytidine 5'-triphosphate (PSI-6130-TP, potent inhibitor) [Murakami 2008]; beta-D-2'-deoxy-2'-fluoro-2'-C-methyluridine 5'-triphosphate (also named RO2433-TP or PSI-6206, potent inhibitor) [Murakami 2008]; 2-[2-chloro-4-(2-[2-cyclopentyl-5-[(5,7-dimethyl[1,2,4]triazolo[1,5-a]pyrimidin-2-yl)methyl]-4-hydroxy-6-oxo-3,6-dihydro-2H-pyran-2-yl]ethyl)phenyl]-2-methylpropanenitrile [Shi 2008]; 2-[4-(2-[2-cyclopentyl-5-[(5,7-dimethyl[1,2,4]triazolo[1,5-a]pyrimidin-2-yl)methyl]-4-hydroxy-6-oxo-3,6-dihydro-2H-pyran-2-yl]ethyl)-2-fluorophenyl]-2-methylpropanenitrile [Shi 2008]; 6-[2-(5-chloro-2,4-dimethoxyphenyl)ethyl]-6-cyclopentyl-3-[(5,7-dimethyl[1,2,4]triazolo[1,5-a]pyrimidin-2-yl)sulfanyl]-4-hydroxy-5,6-dihydro-2H-pyran-2-one (AG-021541) [Shi 2008]; 2-([3-[1-(cyclobutylamino)-4-hydroxy-2-oxo-1,2-dihydroquinolin-3-yl]-1,1-dioxido-4H-1,2,4-benzothiadiazin-7-yl]oxy)acetamide (A-782759) [Lu 2007]; N-[3-[(4R)-1-hydroxy-4-methyl-4-(3-methylbutyl)-3-oxo-3,4-dihydronaphthalen-2-yl]-1,1-dioxido-4H-1,2,4-benzothiadiazin-7-yl]methanesulfonamide (A-837093) [Lu 2007]; inhibition of NS5B activity by RNA template exhibits characteristics of substrate inhibition, suggesting the template binds to a secondary site on the enzyme forming an inactive complex, poly(A) behaves like a competitive inhibitor with respect to oligo (dT12) primer [Wang 2008]; (2R,3S,5S)-5-(methoxycarbonyl)-5-(2-methylpropyl)-2-thiophen-2-yl-1-[[4-(trifluoromethyl)phenyl]carbonyl]pyrrolidine-3-carboxylic acid [Burton 2007]
Inhibitors (-) in Hepacivirus C: (2R,3S,5S)-5-[(aminooxy)carbonyl]-5-(2-methylpropyl)-2-thiophen-2-yl-1-[[4-(trifluoromethyl)phenyl]carbonyl]pyrrolidine-3-carboxylic acid [Burton 2007]; (2S,4S,5R)-1-[(4-tert-butylphenyl)carbonyl]-2-(2-methylpropyl)-5-(1,3-thiazol-2-yl)pyrrolidine-2,4-dicarboxylic acid [Burton 2007, Slater 2007]; (2S,4S,5R)-1-[(4-tert-butylphenyl)carbonyl]-2-(2-methylpropyl)-5-thiophen-2-ylpyrrolidine-2,4-dicarboxylic acid [Burton 2007, Slater 2007]; (2S,4S,5R)-2-(2-methylpropyl)-5-(1,3-thiazol-2-yl)-1-[[4-(trifluoromethyl)phenyl]carbonyl]pyrrolidine-2,4-dicarboxylic acid [Burton 2007]; (2S,4S,5R)-2-isobutyl-4-(2-phenylacetyl)-5-(thiophen-2-yl)-1-(4-(trifluoromethyl)benzoyl)pyrrolidine-2-carboxylic acid [Burton 2007]; (2S,4S,5R)-2-isobutyl-5-(thiophen-2-yl)-1-(4-(trifluoromethyl)benzoyl)pyrrolidine-2,4-dicarboxylic acid [Burton 2007]; (2S,4S,5R)-4-acetyl-2-isobutyl-5-(thiophen-2-yl)-1-(4-(trifluoromethyl)benzoyl)pyrrolidine-2-carboxylic acid [Burton 2007]; (4S,5R)-1-[(4-tert-butylphenyl)carbonyl]-2-(2-methylpropyl)-4-(phenylcarbamoyl)-5-(1,3-thiazol-2-yl)-L-proline [Burton 2007]; (4S,5R)-1-[(4-tert-butylphenyl)carbonyl]-2-(2-methylpropyl)-4-[[(2-phenylethoxy)sulfinyl]carbamoyl]-5-(1,3-thiazol-2-yl)-L-proline [Burton 2007]; (4S,5R)-1-[(4-tert-butylphenyl)carbonyl]-4-(methylcarbamoyl)-2-(2-methylpropyl)-5-(1,3-thiazol-2-yl)-L-proline [Burton 2007]; (4S,5R)-1-[(4-tert-butylphenyl)carbonyl]-4-carbamoyl-2-(2-methylpropyl)-5-(1,3-thiazol-2-yl)-L-proline [Burton 2007, Slater 2007]; (4S,5R)-1-[(4-tert-butylphenyl)carbonyl]-4-carbamoyl-2-(2-methylpropyl)-5-thiophen-2-yl-L-proline [Burton 2007]; (4S,5R)-1-[(4-tert-butylphenyl)carbonyl]-4-[(methoxysulfinyl)carbamoyl]-2-(2-methylpropyl)-5-(1,3-thiazol-2-yl)-L-proline [Burton 2007]; (4S,5R)-2-(2-methylpropyl)-4-(phenylcarbamoyl)-5-thiophen-2-yl-1-[[4-(trifluoromethyl)phenyl]carbonyl]-L-proline [Burton 2007]; (4S,5R)-2-(2-methylpropyl)-4-[(2-phenylethyl)carbamoyl]-5-thiophen-2-yl-1-[[4-(trifluoromethyl)phenyl]carbonyl]-L-proline [Burton 2007]; (4S,5R)-2-(2-methylpropyl)-5-thiophen-2-yl-4-[[(trifluoromethoxy)sulfinyl]carbamoyl]-1-[[4-(trifluoromethyl)phenyl]carbonyl]-L-proline [Burton 2007]; (4S,5R)-4-(benzylcarbamoyl)-1-[(4-tert-butylphenyl)carbonyl]-2-(2-methylpropyl)-5-(1,3-thiazol-2-yl)-L-proline [Burton 2007]; (4S,5R)-4-(ethylcarbamoyl)-2-(2-methylpropyl)-5-thiophen-2-yl-1-[[4-(trifluoromethyl)phenyl]carbonyl]-L-proline [Burton 2007]; (4S,5R)-4-(methylcarbamoyl)-2-(2-methylpropyl)-5-thiophen-2-yl-1-[[4-(trifluoromethyl)phenyl]carbonyl]-L-proline [Burton 2007]
Inhibitors (-) in Hepacivirus C: (4S,5R)-4-carbamoyl-2-(2-methylpropyl)-5-(1,3-thiazol-2-yl)-1-[[4-(trifluoromethyl)phenyl]carbonyl]-L-proline [Burton 2007]; (4S,5R)-4-carbamoyl-2-(2-methylpropyl)-5-thiophen-2-yl-1-[[4-(trifluoromethyl)phenyl]carbonyl]-L-proline [Burton 2007]; (4S,5R)-4-[(1-methylethyl)carbamoyl]-2-(2-methylpropyl)-5-thiophen-2-yl-1-[[4-(trifluoromethyl)phenyl]carbonyl]-L-proline [Burton 2007]; (4S,5R)-4-[(methoxysulfinyl)carbamoyl]-2-(2-methylpropyl)-5-(1,3-thiazol-2-yl)-1-[[4-(trifluoromethyl)phenyl]carbonyl]-L-proline [Burton 2007]; (4S,5R)-4-[(methoxysulfinyl)carbamoyl]-2-(2-methylpropyl)-5-thiophen-2-yl-1-[[4-(trifluoromethyl)phenyl]carbonyl]-L-proline [Burton 2007]; (4S,5R)-4-[[(benzyloxy)sulfinyl]carbamoyl]-1-[(4-tert-butylphenyl)carbonyl]-2-(2-methylpropyl)-5-(1,3-thiazol-2-yl)-L-proline [Burton 2007]; dimethyl (2S,4S,5R)-2-(2-methylpropyl)-5-thiophen-2-yl-1-[[4-(trifluoromethyl)phenyl]carbonyl]pyrrolidine-2,4-dicarboxylate [Burton 2007]; 1-cyclohexyl-2-(2-fluoro-4-[[2-(3-oxomorpholin-4-yl)-5-(2-oxopyrrolidin-1-yl)benzyl]oxy]phenyl)-1H-benzimidazole-5-carboxylic acid [Hirashima 2007]; 1-cyclohexyl-2-(2-fluoro-4-[[2-(4-hydroxypiperidin-1-yl)-5-(2-oxopyrrolidin-1-yl)benzyl]oxy]phenyl)-1H-benzimidazole-5-carboxylic acid [Hirashima 2007]; 1-cyclohexyl-2-(2-fluoro-4-[[2-(4-methylpiperazin-1-yl)-5-(2-oxopyrrolidin-1-yl)benzyl]oxy]phenyl)-1H-benzimidazole-5-carboxylic acid [Hirashima 2007]; 1-cyclohexyl-2-(2-fluoro-4-[[2-methoxy-5-(2-oxopyrrolidin-1-yl)benzyl]oxy]phenyl)-1H-benzimidazole-5-carboxylic acid [Hirashima 2007]; 1-cyclohexyl-2-(2-fluoro-4-[[2-morpholin-4-yl-5-(2-oxopiperidin-1-yl)benzyl]oxy]phenyl)-1H-benzimidazole-5-carboxylic acid [Hirashima 2007]; 1-cyclohexyl-2-(2-fluoro-4-[[2-morpholin-4-yl-5-(2-oxopyrrolidin-1-yl)benzyl]oxy]phenyl)-1H-benzimidazole-5-carboxylic acid [Hirashima 2007]; 1-cyclohexyl-2-(2-fluoro-4-[[5-(2-oxopyrrolidin-1-yl)-2-piperidin-1-ylbenzyl]oxy]phenyl)-1H-benzimidazole-5-carboxylic acid [Hirashima 2007]; 1-cyclohexyl-2-(4-[[2-morpholin-4-yl-5-(2-oxopyrrolidin-1-yl)benzyl]oxy]phenyl)-1H-indole-5-carboxylic acid [Hirashima 2007]; 1-cyclohexyl-2-(4-[[5-(1,1-dioxidoisothiazolidin-2-yl)-2-morpholin-4-ylbenzyl]oxy]-2-fluorophenyl)-1H-benzimidazole-5-carboxylic acid [Hirashima 2007]; 1-cyclohexyl-2-(4-[[5-(dimethylcarbamoyl)-2-morpholin-4-ylbenzyl]oxy]-2-fluorophenyl)-1H-benzimidazole-5-carboxylic acid [Hirashima 2007]; 1-cyclohexyl-2-[2-fluoro-4-([5-[(1-methylethyl)carbamoyl]-2-morpholin-4-ylbenzyl]oxy)phenyl]-1H-benzimidazole-5-carboxylic acid [Hirashima 2007]
Inhibitors (-) in Hepacivirus C: 1-cyclohexyl-2-[2-fluoro-4-([5-[(methoxyacetyl)(methyl)amino]-2-morpholin-4-ylbenzyl]oxy)phenyl]-1H-benzimidazole-5-carboxylic acid [Hirashima 2007]; 1-cyclohexyl-2-[2-fluoro-4-[(2-morpholin-4-ylbenzyl)oxy]phenyl]-1H-benzimidazole-5-carboxylic acid [Hirashima 2007]; 13-cyclohexyl-3-[[2-morpholin-4-yl-5-(2-oxopyrrolidin-1-yl)benzyl]oxy]-6,7-dihydroindolo[1,2-d][1,4]benzoxazepine-10-carboxylic acid [Hirashima 2007]; 2-(4-[[2-(4-acetylpiperazin-1-yl)-5-(2-oxopyrrolidin-1-yl)benzyl]oxy]-2-fluorophenyl)-1-cyclohexyl-1H-benzimidazole-5-carboxylic acid [Hirashima 2007]; 2-(4-[[2-(4-carboxypiperidin-1-yl)-5-(2-oxopyrrolidin-1-yl)benzyl]oxy]-2-fluorophenyl)-1-cyclohexyl-1H-benzimidazole-5-carboxylic acid [Hirashima 2007]; 2-(4-[[2-(4-chlorophenoxy)-5-(2-oxopyrrolidin-1-yl)benzyl]oxy]-2-fluorophenyl)-1-cyclohexyl-1H-benzimidazole-5-carboxylic acid [Hirashima 2007]; 2-(4-[[5-(acetylamino)-2-morpholin-4-ylbenzyl]oxy]-2-fluorophenyl)-1-cyclohexyl-1H-benzimidazole-5-carboxylic acid [Hirashima 2007]; 2-[4-([5-[acetyl(1-methylethyl)amino]-2-morpholin-4-ylbenzyl]oxy)-2-fluorophenyl]-1-cyclohexyl-1H-benzimidazole-5-carboxylic acid [Hirashima 2007]; 2-[4-([5-[acetyl(methyl)amino]-2-morpholin-4-ylbenzyl]oxy)-2-fluorophenyl]-1-cyclohexyl-1H-benzimidazole-5-carboxylic acid [Hirashima 2007]; 2-[4-[(5-chloro-2-morpholin-4-ylbenzyl)oxy]-2-fluorophenyl]-1-cyclohexyl-1H-benzimidazole-5-carboxylic acid [Hirashima 2007]; 3-cyclohexyl-1-methyl-2-(4-[[2-morpholin-4-yl-5-(2-oxopyrrolidin-1-yl)benzyl]oxy]phenyl)-1H-indole-6-carboxylic acid [Hirashima 2007]; 3-[[4'-chloro-4-(2-oxopyrrolidin-1-yl)biphenyl-2-yl]methoxy]-13-cyclohexyl-6,7-dihydroindolo[1,2-d][1,4]benzoxazepine-10-carboxylic acid [Hirashima 2007]; 6-cyclohexyl-4-methyl-5-(4-[[2-morpholin-4-yl-5-(2-oxopyrrolidin-1-yl)benzyl]oxy]phenyl)-4H-thieno[3,2-b]pyrrole-2-carboxylic acid [Hirashima 2007]; JTK-109 (potent inhibitor) [Hirashima 2007]; N-(3-[4-hydroxy-1-(3-methylbutyl)-2-oxo-5-[(1E)-pent-1-en-1-yl]-1,2-dihydropyridin-3-yl]-1,1-dioxido-4H-1,2,4-benzothiadiazin-7-yl)methanesulfonamide [Donner 2008]; N-(3-[4-hydroxy-1-(3-methylbutyl)-2-oxo-5-[(1E)-prop-1-en-1-yl]-1,2-dihydropyridin-3-yl]-1,1-dioxido-4H-1,2,4-benzothiadiazin-7-yl)methanesulfonamide [Donner 2008]; N-(3-[4-hydroxy-5-[(E)-2-(4-methoxyphenyl)ethenyl]-1-(3-methylbutyl)-2-oxo-1,2-dihydropyridin-3-yl]-1,1-dioxido-4H-1,2,4-benzothiadiazin-7-yl)methanesulfonamide [Donner 2008]; N-(3-[5-[(1E)-3,3-dimethylbut-1-en-1-yl]-4-hydroxy-1-(3-methylbutyl)-2-oxo-1,2-dihydropyridin-3-yl]-1,1-dioxido-4H-1,2,4-benzothiadiazin-7-yl)methanesulfonamide [Donner 2008]
Inhibitors (-) in Hepacivirus C: N-[3-[4-hydroxy-1-(3-methylbutyl)-2-oxo-1,2-dihydropyridin-3-yl]-1,1-dioxido-4H-1,2,4-benzothiadiazin-7-yl]methanesulfonamide [Donner 2008]; N-[3-[4-hydroxy-1-(3-methylbutyl)-2-oxo-5-phenyl-1,2-dihydropyridin-3-yl]-1,1-dioxido-4H-1,2,4-benzothiadiazin-7-yl]methanesulfonamide [Donner 2008]; N-[3-[4-hydroxy-1-(3-methylbutyl)-2-oxo-5-thiophen-2-yl-1,2-dihydropyridin-3-yl]-1,1-dioxido-4H-1,2,4-benzothiadiazin-7-yl]methanesulfonamide [Donner 2008]; N-[3-[5-acetyl-4-hydroxy-1-(3-methylbutyl)-2-oxo-1,2-dihydropyridin-3-yl]-1,1-dioxido-4H-1,2,4-benzothiadiazin-7-yl]methanesulfonamide [Donner 2008]; N-[3-[5-bromo-4-hydroxy-1-(3-methylbutyl)-2-oxo-1,2-dihydropyridin-3-yl]-1,1-dioxido-4H-1,2,4-benzothiadiazin-7-yl]methanesulfonamide [Donner 2008]; N-[3-[5-ethenyl-4-hydroxy-1-(3-methylbutyl)-2-oxo-1,2-dihydropyridin-3-yl]-1,1-dioxido-4H-1,2,4-benzothiadiazin-7-yl]methanesulfonamide [Donner 2008]; N-[3-[5-furan-2-yl-4-hydroxy-1-(3-methylbutyl)-2-oxo-1,2-dihydropyridin-3-yl]-1,1-dioxido-4H-1,2,4-benzothiadiazin-7-yl]methanesulfonamide [Donner 2008]; 4'-azidocytidine (R-1479, potent and highly selective inhibitor) [Brandl 2008]; mAbs 8B2 and 7G8 inhibit the primer-dependent RdRp activity, mAb 8B2 inhibits the elongation of RNA chains, while mAb 7G8 inhibitory effect is achieved through inhibition of multiple RNA synthesis initiations [Nikonov 2008]; (4R,5R)-1-[(4-tert-butyl-3-methoxyphenyl)carbonyl]-4-(ethoxymethyl)-2-(2-methylpropyl)-5-(1,3-thiazol-2-yl)-L-proline [Slater 2007]; (4R,5R)-1-[(4-tert-butyl-3-methoxyphenyl)carbonyl]-4-(hydroxymethyl)-2-(2-methylpropyl)-5-(1,3-thiazol-2-yl)-L-proline [Slater 2007]; (4S,5R)-1-[(3-bromo-4-tert-butylphenyl)carbonyl]-4-carbamoyl-2-(2-methylpropyl)-5-(1,3-thiazol-2-yl)-L-proline [Slater 2007]; (4S,5R)-1-[(4-tert-butyl-3-chlorophenyl)carbonyl]-4-carbamoyl-2-(2-methylpropyl)-5-(1,3-thiazol-2-yl)-L-proline [Slater 2007]; (4S,5R)-1-[(4-tert-butyl-3-methoxyphenyl)carbonyl]-4-(ethoxymethyl)-2-(2-methylpropyl)-5-(1,3-thiazol-2-yl)-L-proline [Slater 2007]; (4S,5R)-1-[(4-tert-butyl-3-methoxyphenyl)carbonyl]-4-(hydroxymethyl)-2-(2-methylpropyl)-5-(1,3-thiazol-2-yl)-L-proline [Slater 2007]; (4S,5R)-1-[(4-tert-butyl-3-methoxyphenyl)carbonyl]-4-(methoxymethyl)-2-(2-methylpropyl)-5-(1,3-thiazol-2-yl)-L-proline [Slater 2007]; (4S,5R)-1-[(4-tert-butyl-3-methoxyphenyl)carbonyl]-4-carbamoyl-2-(2-methylpropyl)-5-(1,3-thiazol-2-yl)-L-proline [Slater 2007]; (5R)-1-[(4-tert-butyl-3-methoxyphenyl)carbonyl]-4-(methoxymethyl)-2-(2-methylpropyl)-5-(1,3-thiazol-2-yl)-L-proline [Slater 2007]
Inhibitors (-) in Hepacivirus C: Fructus Ligustri Lucidi aqueous extract (0.005 mg/ml, inhibits intracellular NS5B-catalyzed RNA synthesis) [Kong 2007]; beta-D-2'-deoxy-2'-fluoro-2'-C-methylcytidine (i.e. PSI-6130, a selective inhibitor of hepatitis C virus replication that targets the NS5B polymerase) [Ali 2008]; inhibitor efficiency with wild-type and mutant enzymes, overview [Ali 2008]; NNI-1 [Ali 2008]; R7128 (is the prodrug of PSI-6130, inhibits the enzyme and viral replication) [Ali 2008]; 5,5- and 6,6-dialkyl-5,6-dihydro-1H-pyridin-2-ones as potent inhibitors of HCV NS5B polymerase, overview [Ellis 2009]; N-[3-[(4aR,7aS)-1-(4-fluorobenzyl)-4-hydroxy-2-oxo-2,4a,5,6,7,7a-hexahydro-1H-cyclopenta[b]pyridin-3-yl]-1,1-dioxido-4H-1,2,4-benzothiadiazin-7-yl]methanesulfonamide [Ellis 2009]; N-[3-[(4R)-5-(4-fluorobenzyl)-8-hydroxy-4-methyl-6-oxo-5-azaspiro[2.5]oct-7-en-7-yl]-1,1-dioxido-4H-1,2,4-benzothiadiazin-7-yl]methanesulfonamide [Ellis 2009]; N-[3-[(5R)-1-cyclobutyl-4-hydroxy-5-methyl-2-oxo-5-propyl-1,2,5,6-tetrahydropyridin-3-yl]-1,1-dioxido-4H-1,2,4-benzothiadiazin-7-yl]methanesulfonamide [Ellis 2009]; N-[3-[(5R)-1-cyclobutyl-4-hydroxy-5-methyl-5-(3-methylbutyl)-2-oxo-1,2,5,6-tetrahydropyridin-3-yl]-1,1-dioxido-4H-1,2,4-benzothiadiazin-7-yl]methanesulfonamide [Ellis 2009]; N-[3-[(5R)-1-cyclobutyl-5-(2-cyclopropylethyl)-4-hydroxy-5-methyl-2-oxo-1,2,5,6-tetrahydropyridin-3-yl]-1,1-dioxido-4H-1,2,4-benzothiadiazin-7-yl]methanesulfonamide [Ellis 2009]; N-[3-[(5R)-1-cyclobutyl-5-(3,3-dimethylbutyl)-4-hydroxy-5-methyl-2-oxo-1,2,5,6-tetrahydropyridin-3-yl]-1,1-dioxido-4H-1,2,4-benzothiadiazin-7-yl]methanesulfonamide [Ellis 2009]; N-[3-[(5R)-1-cyclohexyl-4-hydroxy-5-methyl-5-(3-methylbutyl)-2-oxo-1,2,5,6-tetrahydropyridin-3-yl]-1,1-dioxido-4H-1,2,4-benzothiadiazin-7-yl]methanesulfonamide [Ellis 2009]; N-[3-[(5R)-1-cyclohexyl-5-(3,3-dimethylbutyl)-4-hydroxy-5-methyl-2-oxo-1,2,5,6-tetrahydropyridin-3-yl]-1,1-dioxido-4H-1,2,4-benzothiadiazin-7-yl]methanesulfonamide [Ellis 2009]; N-[3-[(5R)-1-cyclohexyl-5-(4-fluorobenzyl)-4-hydroxy-5-methyl-2-oxo-1,2,5,6-tetrahydropyridin-3-yl]-1,1-dioxido-4H-1,2,4-benzothiadiazin-7-yl]methanesulfonamide [Ellis 2009]; N-[3-[(5R)-1-cyclopentyl-4-hydroxy-5-(3-methylbut-2-en-1-yl)-2-oxo-1,2,5,6-tetrahydropyridin-3-yl]-1,1-dioxido-4H-1,2,4-benzothiadiazin-7-yl]methanesulfonamide [Ellis 2009]; N-[3-[(5R)-1-cyclopentyl-4-hydroxy-5-(3-methylbutyl)-2-oxo-1,2,5,6-tetrahydropyridin-3-yl]-1,1-dioxido-4H-1,2,4-benzothiadiazin-7-yl]methanesulfonamide [Ellis 2009]
Inhibitors (-) in Hepacivirus C: N-[3-[(5R)-1-cyclopentyl-4-hydroxy-5-methyl-2-oxo-5-prop-2-yn-1-yl-1,2,5,6-tetrahydropyridin-3-yl]-1,1-dioxido-4H-1,2,4-benzothiadiazin-7-yl]methanesulfonamide [Ellis 2009]; N-[3-[(5R)-1-cyclopentyl-4-hydroxy-5-methyl-5-(3-methylbutyl)-2-oxo-1,2,5,6-tetrahydropyridin-3-yl]-1,1-dioxido-4H-1,2,4-benzothiadiazin-7-yl]methanesulfonamide [Ellis 2009]; N-[3-[(5R)-1-cyclopentyl-5-(2-cyclopropylethyl)-4-hydroxy-5-methyl-2-oxo-1,2,5,6-tetrahydropyridin-3-yl]-1,1-dioxido-4H-1,2,4-benzothiadiazin-7-yl]methanesulfonamide [Ellis 2009]; N-[3-[(5R)-1-cyclopentyl-5-(3,3-dimethylbutyl)-4-hydroxy-5-methyl-2-oxo-1,2,5,6-tetrahydropyridin-3-yl]-1,1-dioxido-4H-1,2,4-benzothiadiazin-7-yl]methanesulfonamide [Ellis 2009]; N-[3-[(5R)-1-cyclopentyl-5-(4-fluorobenzyl)-4-hydroxy-5-methyl-2-oxo-1,2,5,6-tetrahydropyridin-3-yl]-1,1-dioxido-4H-1,2,4-benzothiadiazin-7-yl]methanesulfonamide [Ellis 2009]; N-[3-[(5R)-1-cyclopentyl-5-ethyl-4-hydroxy-5-(3-methylbutyl)-2-oxo-1,2,5,6-tetrahydropyridin-3-yl]-1,1-dioxido-4H-1,2,4-benzothiadiazin-7-yl]methanesulfonamide [Ellis 2009]; N-[3-[(5R)-1-cyclopropyl-4-hydroxy-5-methyl-5-(3-methylbutyl)-2-oxo-1,2,5,6-tetrahydropyridin-3-yl]-1,1-dioxido-4H-1,2,4-benzothiadiazin-7-yl]methanesulfonamide [Ellis 2009]; N-[3-[(5R)-1-cyclopropyl-5-(3,3-dimethylbutyl)-4-hydroxy-5-methyl-2-oxo-1,2,5,6-tetrahydropyridin-3-yl]-1,1-dioxido-4H-1,2,4-benzothiadiazin-7-yl]methanesulfonamide [Ellis 2009]; N-[3-[(5R)-1-cyclopropyl-5-(4-fluorobenzyl)-4-hydroxy-5-methyl-2-oxo-1,2,5,6-tetrahydropyridin-3-yl]-1,1-dioxido-4H-1,2,4-benzothiadiazin-7-yl]methanesulfonamide [Ellis 2009]; N-[3-[(5R)-4-hydroxy-5-methyl-5-(3-methylbutyl)-2-oxo-1-phenyl-1,2,5,6-tetrahydropyridin-3-yl]-1,1-dioxido-4H-1,2,4-benzothiadiazin-7-yl]methanesulfonamide [Ellis 2009]; N-[3-[(5R)-5-butyl-1-cyclobutyl-4-hydroxy-5-methyl-2-oxo-1,2,5,6-tetrahydropyridin-3-yl]-1,1-dioxido-4H-1,2,4-benzothiadiazin-7-yl]methanesulfonamide [Ellis 2009]; N-[3-[(5R)-6-(4-fluorobenzyl)-9-hydroxy-5-methyl-7-oxo-6-azaspiro[3.5]non-8-en-8-yl]-1,1-dioxido-4H-1,2,4-benzothiadiazin-7-yl]methanesulfonamide [Ellis 2009]; N-[3-[(5S)-1,5-bis(4-fluorobenzyl)-4-hydroxy-2-oxo-1,2,5,6-tetrahydropyridin-3-yl]-1,1-dioxido-4H-1,2,4-benzothiadiazin-7-yl]methanesulfonamide [Ellis 2009]; N-[3-[(5S)-1-(4-fluorobenzyl)-4-hydroxy-5-(3-methylbut-2-en-1-yl)-2-oxo-1,2,5,6-tetrahydropyridin-3-yl]-1,1-dioxido-4H-1,2,4-benzothiadiazin-7-yl]methanesulfonamide [Ellis 2009]; N-[3-[(5S)-1-(4-fluorobenzyl)-4-hydroxy-5-(3-methylbutyl)-2-oxo-1,2,5,6-tetrahydropyridin-3-yl]-1,1-dioxido-4H-1,2,4-benzothiadiazin-7-yl]methanesulfonamide [Ellis 2009]

References:
[Rong 2007] Rong, F.; Chow, S.; Yan, S.; Larson, G.; Hong, Z.; Wu, J. Structure-activity relationship (SAR) studies of quinoxalines as novel HCV NS5B RNA-dependent RNA polymerase inhibitors (2007), Bioorg. Med. Chem. Lett., 17, 1663-1666.
[Koch 2007] Koch, U.; Narjes, F. Recent progress in the development of inhibitors of the hepatitis C virus RNA-dependent RNA polymerase (2007), Curr. Top. Med. Chem., 7, 1302-1329.
[Lee 2006] Lee, G.; Piper, D.E.; Wang, Z.; Anzola, J.; Powers, J.; Walker, N.; Li, Y. Novel inhibitors of hepatitis C virus RNA-dependent RNA polymerases (2006), J. Mol. Biol., 357, 1051-1057.
[Murakami 2008] Murakami, E.; Niu, C.; Bao, H.; Micolochick Steuer, H.M.; Whitaker, T.; Nachman, T.; Sofia, M.A.; Wang, P.; Otto, M.J.; Furman, P.A. The mechanism of action of beta-D-2-deoxy-2-fluoro-2-C-methylcytidine involves a second metabolic pathway leading to beta-D-2-deoxy-2-fluoro-2-C-methyluridine 5-triphosphate, a potent inhibitor of the hepatitis C virus RNA-dependent RNA polymerase (2008), Antimicrob. Agents Chemother., 52, 458-464.
[Shi 2008] Shi, S.T.; Herlihy, K.J.; Graham, J.P.; Fuhrman, S.A.; Doan, C.; Parge, H.; Hickey, M.; Gao, J.; Yu, X.; Chau, F.; Gonzalez, J.; Li, H.; Lewis, C.; Patick, A.K.; Duggal, R. In vitro resistance study of AG-021541, a novel nonnucleoside inhibitor of the hepatitis C virus RNA-dependent RNA polymerase (2008), Antimicrob. Agents Chemother., 52, 675-683.
[Lu 2007] Lu, L.; Dekhtyar, T.; Masse, S.; Pithawalla, R.; Krishnan, P.; He, W.; Ng, T.; Koev, G.; Stewart, K.; Larson, D.; Bosse, T.; Wagner, R.; Pilot-Matias, T.; Mo, H.; Molla, A. Identification and characterization of mutations conferring resistance to an HCV RNA-dependent RNA polymerase inhibitor in vitro (2007), Antiviral Res., 76, 93-97.
[Wang 2008] Wang, Y.K.; Rigat, K.L.; Sun, J.H.; Gao, M.; Roberts, S.B. RNA template-mediated inhibition of hepatitis C virus RNA-dependent RNA polymerase activity (2008), Arch. Biochem. Biophys., 470, 146-152.
[Burton 2007] Burton, G.; Ku, T.W.; Carr, T.J.; Kiesow, T.; Sarisky, R.T.; Lin-Goerke, J.; Hofmann, G.A.; Slater, M.J.; Haigh, D.; Dhanak, D.; Johnson, V.K.; Parry, N.R.; Thommes, P. Studies on acyl pyrrolidine inhibitors of HCV RNA-dependent RNA polymerase to identify a molecule with replicon antiviral activity (2007), Bioorg. Med. Chem. Lett., 17, 1930-1933.
[Hirashima 2007] Hirashima, S.; Oka, T.; Ikegashira, K.; Noji, S.; Yamanaka, H.; Hara, Y.; Goto, H.; Mizojiri, R.; Niwa, Y.; Noguchi, T.; Ando, I.; Ikeda, S.; Hashimoto, H. Further studies on hepatitis C virus NS5B RNA-dependent RNA polymerase inhibitors toward improved replicon cell activities: benzimidazole and structurally related compounds bearing the 2-morpholinophenyl moiety (2007), Bioorg. Med. Chem. Lett., 17, 3181-3186.
[Donner 2008] Donner, P.L.; Xie, Q.; Pratt, J.K.; Maring, C.J.; Kati, W.; Jiang, W.; Liu, Y.; Koev, G.; Masse, S.; Montgomery, D.; Molla, A.; Kempf, D.J. Des-A-ring benzothiadiazines: inhibitors of HCV genotype 1 NS5B RNA-dependent RNA polymerase (2008), Bioorg. Med. Chem. Lett., 18, 2735-2738.
[Brandl 2008] Brandl, M.; Wu, X.; Holper, M.; Hong, L.; Jia, Z.; Birudaraj, R.; Reddy, M.; Alfredson, T.; Tran, T.; Larrabee, S.; Hadig, X.; Sarma, K.; Washington, C.; Hill, G.; Smith, D.B. Physicochemical properties of the nucleoside prodrug R1626 leading to high oral bioavailability (2008), Drug Dev. Ind. Pharm., 34, 683-691.
[Nikonov 2008] Nikonov, A.; Juronen, E.; Ustav, M. Functional characterization of fingers subdomain-specific monoclonal antibodies inhibiting the hepatitis C virus RNA-dependent RNA polymerase (2008), J. Biol. Chem., 283, 24089-24102.
[Slater 2007] Slater, M.J.; Amphlett, E.M.; Andrews, D.M.; Bravi, G.; Burton, G.; Cheasty, A.G.; Corfield, J.A.; Ellis, M.R.; Fenwick, R.H.; Fernandes, S.; Guidetti, R.; Haigh, D.; Hartley, C.D.; Howes, P.D.; Jackson, D.L.; Jarvest, R.L.; Lovegrove, V.L.; Medhurst, K.J.; Parry, N.R.; Price, H.; Shah, P.; Singh, O.M.; Stocker, R. Optimization of novel acyl pyrrolidine inhibitors of hepatitis C virus RNA-dependent RNA polymerase leading to a development candidate (2007), J. Med. Chem., 50, 897-900.
[Kong 2007] Kong, L.; Li, S.; Han, X.; Xiang, Z.; Fang, X.; Li, B.; Wang, W.; Zhong, H.; Gao, J.; Ye, L. Inhibition of HCV RNA-dependent RNA polymerase activity by aqueous extract from Fructus Ligustri Lucidi (2007), Virus Res., 128, 9-17.
[Ali 2008] Ali, S.; Leveque, V.; Le Pogam, S.; Ma, H.; Philipp, F.; Inocencio, N.; Smith, M.; Alker, A.; Kang, H.; Najera, I.; Klumpp, K.; Symons, J.; Cammack, N.; Jiang, W.R. Selected replicon variants with low-level in vitro resistance to the hepatitis C virus NS5B polymerase inhibitor PSI-6130 lack cross-resistance with R1479 (2008), Antimicrob. Agents Chemother., 52, 4356-4369.
[Ellis 2009] Ellis, D.A.; Blazel, J.K.; Tran, C.V.; Ruebsam, F.; Murphy, D.E.; Li, L.S.; Zhao, J.; Zhou, Y.; McGuire, H.M.; Xiang, A.X.; Webber, S.E.; Zhao, Q.; Han, Q.; Kissinger, C.R.; Lardy, M.; Gobbi, A.; Showalter, R.E.; Shah, A.M.; Tsan, M.; Patel, R.A.; LeBrun, L.A.; Kamran, R.; Bartkowski, D.M.; Nolan, T.G.; Norris, D.A.; S, S.e. 5,5- and 6,6-dialkyl-5,6-dihydro-1H-pyridin-2-ones as potent inhibitors of HCV NS5B polymerase (2009), Bioorg. Med. Chem. Lett., 19, 6047-6052.